# galectin-3-binding protein
KEGG ortholog K17300
Symbol: LGALS3BP

Functional classification
* KEGG Orthology (KO) > Brite Hierarchies > Protein families: signaling and cellular processes > Exosome
* Exosome > Exosomal proteins > Exosomal proteins of colorectal cancer cells

Genes in model organisms
* Homo sapiens (human): LGALS3BP
* Mus musculus (house mouse): Lgals3bp
* Rattus norvegicus (rat): Lgals3bp
* Danio rerio (zebrafish): lgals3bp.1, lgals3bp.2, lgals3bp.3

Cross-references
* GO: 0005044

References
* Hellstern S et al. Functional studies on recombinant domains of Mac-2-binding protein. J Biol Chem 277:15690-6 (2002) PMID:11867635
* Tinari N et al. Glycoprotein 90K/MAC-2BP interacts with galectin-1 and mediates galectin-1-induced cell aggregation. PMID:11146440
